ADISSP (chromosome 20 open reading frame 27)
Signalling relations curated in SPIKE. Organism: Homo sapiens.

- Upstream: MYC activates (+) ADISSP by transcription regulation. MYC putative target genes [Zeller 2006, PMID 17093053]
- Interacts with: PHKB (IP) [PMID 16189514]